Significantly changed metabolites and pathways of Agrobacterium tumefaciens in plant tumours
Reconstruction and analysis of a genome‐scale metabolic model for Agrobacterium tumefaciens . Nan Xu, et al. Mol Plant Pathol. 2021 Mar;22(3):348-360. PMC7865084, F5

Significantly changed metabolites and pathways of Agrobacterium tumefaciens in plant tumours. Red circles and green circles represent the up‐regulated and down‐regulated reporter metabolites. Red backgrounds and green backgrounds represent the up‐regulated and down‐regulated reporter pathways. Metabolic pathways are shown in dotted rounded rectangles. A small black arrow represents one reaction, and a large grey arrow represents more than three steps connecting two metabolites or between one metabolite and one pathway. GLC, l‐glucose; PYR, pyruvate, AKG, α‐ketoglutaric acid; ORN, l‐ornithine; ARG, l‐arginine; SAM, S‐adenosyl‐l‐methionine; VAL, valine; LEU, leucine; ILE, isoleucine; [e], extracellular compartment
